One subsystem of Bordbar2011_TissueSpecific-Hepatocyte_MetabolicNetwork (BioModels MODEL1111070001), a genome-scale metabolic model of Homo sapiens: 20 reactions and 65 genes.

1. Aldose reductase, EC 1.2.1.19, 1.2.1.23, 1.2.1.49
   H2O + Methylglyoxal + NADP+ -> 2 H+ + NADPH + Pyruvate  (cytoplasm)

2. L-lactate dehydrogenase, EC 1.1.1.27
   L-Lactate + NAD+ <-> H+ + NADH + Pyruvate  (cytoplasm)
   Genes: (NM_002300.3 and NM_005566.1) or NM_033195.1 or NM_002300.3 or NM_002301.2 or NM_017448.1 or NM_018314.2 or NM_144972.3 or NM_005566.1

3. glycerol-3-phosphate dehydrogenase (FAD), mitochondrial
   sn-Glycerol 3-phosphate [cytoplasm] + FAD [mitochondrion] -> Dihydroxyacetone phosphate [cytoplasm] + FADH2 [mitochondrion]
   Genes: NM_000408.2 or NM_001083112.1

4. fructose-bisphosphate aldolase, EC 4.1.2.13
   D-Fructose 1,6-bisphosphate <-> Dihydroxyacetone phosphate + Glyceraldehyde 3-phosphate  (cytoplasm)
   Genes: NM_184041.1 or NM_005165.2 or NM_184043.1 or NM_000034.2 or NM_000035.2

5. triose-phosphate isomerase, EC 5.3.1.1
   Dihydroxyacetone phosphate <-> Glyceraldehyde 3-phosphate  (cytoplasm)
   Genes: NM_000365.4

6. glyceraldehyde-3-phosphate dehydrogenase (NAD), EC 1.2.1.12, 1.2.1.59
   Glyceraldehyde 3-phosphate + NAD+ + Phosphate <-> 3-Phospho-D-glyceroyl phosphate + H+ + NADH  (cytoplasm)
   Genes: NM_014364.3 or NM_002046.3

7. phosphoglycerate kinase, EC 2.7.2.3
   3-Phospho-D-glyceroyl phosphate + ADP <-> 3-Phospho-D-glycerate + ATP  (cytoplasm)
   Genes: NM_138733.2 or NM_000291.2

8. phosphoglycerate mutase, EC 5.4.2.1, 5.4.2.11, 5.4.2.12
   3-Phospho-D-glycerate <-> D-Glycerate 2-phosphate  (cytoplasm)
   Genes: NM_001029891.2 or NM_001724.3 or NM_002629.2 or NM_000290.2 or NM_199186.1

9. enolase, EC 4.2.1.11
   D-Glycerate 2-phosphate <-> H2O + Phosphoenolpyruvate  (cytoplasm)
   Genes: NM_053013.1 or NM_001976.2 or NM_001975.2 or NM_001428.2

10. pyruvate kinase, EC 2.7.1.40
   ADP + H+ + Phosphoenolpyruvate -> ATP + Pyruvate  (cytoplasm)
   Genes: NM_182470.1 or NM_182471.1 or NM_002654.3 or NM_181871.2 or NM_000298.4

11. glucose-6-phosphatase
   D-Glucose 6-phosphate + H2O -> D-Glucose + Phosphate  (endoplasmic_reticulum)
   Genes: NM_001081686.1 or NM_000151.1 or NM_138387.2 or NM_021176.1

12. glucose transport, endoplasmic reticulum
   D-Glucose [cytoplasm] <-> D-Glucose [endoplasmic_reticulum]

13. hexokinase (D-glucose:ATP), EC 2.7.1.1, 2.7.1.2
   ATP + D-Glucose -> ADP + D-Glucose 6-phosphate + H+  (cytoplasm)
   Genes: NM_033496.1 or NM_033497.1 or NM_000162.2 or NM_000188.1 or NM_033498.1 or NM_000189.4 or NM_025130.2 or NM_033508.1 or NM_033507.1 or NM_033500.1 or NM_002115.1

14. glucose-6-phosphate isomerase, EC 5.3.1.9
   D-Glucose 6-phosphate <-> D-Fructose 6-phosphate  (cytoplasm)
   Genes: NM_000175.2

15. phosphofructokinase, EC 2.7.1.11
   ATP + D-Fructose 6-phosphate -> ADP + D-Fructose 1,6-bisphosphate + H+  (cytoplasm)
   Genes: (NM_000289.3 and NM_001002021.1) or (NM_002626.4 and NM_002627.3) or (NM_000289.3 and NM_002626.4) or (NM_001002021.1 and NM_002627.3) or NM_002627.3 or NM_002626.4 or NM_000289.3 or NM_001002021.1

16. fructose-bisphosphatase, EC 3.1.3.11
   D-Fructose 1,6-bisphosphate + H2O -> D-Fructose 6-phosphate + Phosphate  (cytoplasm)
   Genes: NM_003837.2 or NM_000507.2

17. 6-phosphofructo-2-kinase, EC 2.7.1.105
   ATP + D-Fructose 6-phosphate -> ADP + D-Fructose 2,6-bisphosphate + H+  (cytoplasm)
   Genes: NM_006212.2 or NM_002625.1 or NM_004567.2 or NM_004566.2 or NM_001018053.1

18. phosphoglucomutase, EC 5.4.2.2, 5.4.2.5, 5.4.2.8
   D-Glucose 1-phosphate <-> D-Glucose 6-phosphate  (cytoplasm)
   Genes: NM_002633.2 or NM_018290.2

19. phosphoenolpyruvate carboxykinase (GTP)
   GTP + Oxaloacetate -> CO2 + GDP + Phosphoenolpyruvate  (cytoplasm)
   Genes: NM_002591.2

20. Phosphoenolpyruvate carboxykinase (GTP), mitochondrial
   GTP + Oxaloacetate -> CO2 + GDP + Phosphoenolpyruvate  (mitochondrion)
   Genes: NM_001018073.1 or NM_004563.2

Subsystem: Glycolysis/Gluconeogenesis